Type: protein
Organism: Homo sapiens

Targets:
1. [this protein] up-regulates the quantity of beta-D-fructofuranose 2,6-bisphosphate (small molecule) by chemical modification. PMID 15170386
2. [this protein] up-regulates the quantity of β-D-fructose 6-phosphate (small molecule) by chemical modification. PMID 30553771
3. [this protein] down-regulates the quantity of beta-D-fructofuranose 2,6-bisphosphate (small molecule) by chemical modification. PMID 30553771
4. [this protein] down-regulates the quantity of β-D-fructose 6-phosphate (small molecule) by chemical modification. PMID 15170386
5. [this protein] up-regulates the activity of NCOA3 by phosphorylation at Ser857. PMID 29615789

Regulator: PFKFB4
Identifier: Q16877
Protein name: 6-phosphofructo-2-kinase/fructose-2,6-bisphosphatase 4